HTCS_Ara-1 regulon
Bacteroides dorei DSM 17855, RegPrecise 3

Biological process: Arabinan utilization
Effector: Arabinan
Regulator family: [Other]
Regulator locus tag: BACDOR_01717
Regulog: HTCS_Ara-1 - Bacteroidaceae
Regulator type: Transcription factor
Regulation mode: activator
Size: 6 genes in 2 operons
Method: comparative genomics reconstruction; positions are relative to the first gene's start codon

Regulated operons:
- susC_Ara-3-susD_Ara-3-BACDOR_01721-abn3. Site: CGTCCACCCTATAAAACCGTTTGTCCACCC at -291 (score 7.5). Genes: susC_Ara-3 (BACDOR_01719): TonB-dependent outer membrane transporter of arabinan oligosaccharides; susD_Ara-3 (BACDOR_01720): Outer membrane polysaccharide binding protein for arabinan oligosaccharides; BACDOR_01721: hypothetical protein; abn3 (BACDOR_01722): Arabinan endo-1,5-alpha-L-arabinosidase.
- abn2-abf2. Site: TGTCCACCCTTTAAGCGATATTGTCCACCT at -159 (score 7.4). Genes: abn2 (BACDOR_01716): Arabinan endo-1,5-alpha-L-arabinosidase; abf2 (BACDOR_01715): Alpha-N-arabinofuranosidase (EC 3.2.1.55).
